ACNATP (Homo sapiens): relations recorded in Comparative Toxicogenomics Database

ACNATP is affected by O-methyleugenol [PMID 32234424]; aflatoxin B1 [PMID 32234424]; benzo[a]pyrene [PMID 32234424].